Curated chemical-gene interactions, Comparative Toxicogenomics Database
Organism: Oncorhynchus mykiss

The compound analog results in increased expression of mRNA:
- CYP1A (PMID 18538753)

The compound results in increased expression of mRNA:
- CYP1A (PMID 18538753)

Compound: cyclopentaphenanthrene (MeSH C013460)
